Creld2 (MGI:MGI:1923987)
GO-CAM causal activity model. Organism: Mus musculus.

Annotated activities:
- Creld2 has no recorded biological process [no data found: GO_REF:0000015]
Other statements:
- Creld2 (located in Golgi apparatus) [direct assay: PMID 19615339]
- Creld2 (located in endoplasmic reticulum) [direct assay: PMID 19615339]
- Creld2 (located in extracellular region) [direct assay: PMID 21729698]